Cleavage stimulation factor subunits
Organism: Homo sapiens
Source: HGNC, mainclass

Members (4):
CSTF1, CSTF2, CSTF2T, CSTF3